An enzyme

Reaction:
Hydrolyses the peptide bond -P2-(S-farnesyl or geranylgeranyl)C-P1'-P2'-P3'-COOH where P1' and P2' are amino acids with aliphatic side chains and P3' is any C-terminal residue.

Reactions in KEGG:
S-Farnesyl protein + H2O <=> Protein C-terminal S-farnesyl-L-cysteine + Peptide (R09845)

Pathways:
Terpenoid backbone biosynthesis (map00900)
Biosynthesis of secondary metabolites (map01110)

This enzyme is Ste24 endopeptidase.
EC 3.4.24.84
Class: Hydrolases > Acting on peptide bonds (peptidases) > Metalloendopeptidases

Comment:
The enzyme hydrolyses proteins that terminate with a CaaX motif in which C is an S-isoprenylated cysteine residue, a is usually aliphatic and X is the C-terminal residue of the substrate protein, and may be any of several amino acids.The enzyme, which is the Type example of peptidase family M48, is one of two enzymes that can catalyse this processing step for mating a-factor in yeast. Subsequently, the S-isoprenylated cysteine residue that forms the new C-terminus is methyl-esterified and forms a hydrophobic membrane-anchor. Differs from EC 3.4.26.1, intramembrane prenyl-peptidase Rce1, in its catalytic mechanism and substrate preference.

Orthologs:
STE24 endopeptidase (STE24, K06013): human ZMPSTE24; budding yeast STE24; Arabidopsis ATSTE24

History:
EC 3.4.24.84 created 2003, modified 2023

References:
Fujimura-Kamada K et al. A novel membrane-associated metalloprotease, Ste24p, is required for the first step of NH2-terminal processing of the yeast a-factor precursor. J Cell Biol 136:271-85 (1997) PMID:9015299
Tam A et al. The multispanning membrane protein Ste24p catalyzes CAAX proteolysis and NH2-terminal processing of the yeast a-factor precursor. J Biol Chem 276:46798-806 (2001) PMID:11581258
